microRNA: hsa-miR-518c-5p
Species: Homo sapiens
Database: DIANA-TarBase

Experimentally supported targets (160):
PLEKHA1, PKD1, ZBTB43, PITPNM2, ZNF333, ZNFX1, NCOA5, TM9SF3, AARS1, SVIP, EEF2, CTSC, SEC23A, INTS7, EIF4G3, GATAD2A, TTC39C, ARHGEF1, CNOT12, DGKB, AKAP9, OGT, SLX4, MTUS1, SPTBN1,
POGZ, ADAMTS1, RND3, HECTD4, NRAS, BPTF, XPNPEP3, STAU1, TGIF1, DNAAF5, GPRASP2, HLA-C, DIAPH1, ZNF518A, DUSP14, ETS1, PLCXD3, FBN1, HECTD1, H2BC10, CWC22, EPS8, YTHDC1, GNL3, PPP2R5E,
SMAD2, POLK, RAB27A, RNGTT, PHEX, CFL2, AFAP1, PCBP1, HLA-A, PCNP, PEA15, GOLGA4, WDR6, RPS6KC1, RAB11FIP1, SMIM3, MPP2, CALCOCO2, VEGFA, THBS1, IL24, PTPRT, CACNA1H, BARD1, USO1,
PUM3, ALDH1L2, SON, ANKRD13C, DNMT1, LRRFIP1, BTBD3, MAP4K4, ETFRF1, PRRC2A, WHAMM, SEC61A1, LYSMD3, MAP2K4, ABCC5, ITGA5, LGALS3BP, DDX5, CHD8, HP1BP3, AHNAK, ZDHHC3, SOS1, SRPRA, PAPSS2,
TNPO1, UNC13B, PPP2R2D, MACF1, CLIP1, PPP1R12A, ANKIB1, RBBP6, SH2B3, RANGAP1, PDE4DIP, SRRM2, FNIP1, KIZ, KMT2C, PLEKHM3, ACO1, ELMO2, LAMC1, DYRK1A, COL6A3, ALPK3, TCF20, COX20, PSMD12,
JUP, PCSK1, SLC1A5, HSPA8, MAGED2, UBA2, DST, ATP2A3, PHF21A, MME, SIK2, DHDDS, PSMB5, GNG11, PURA, TXNIP, NGDN, ARSB, CEMIP, HADHA, ATRX, SEPTIN2, ANXA2, COL1A1, PLEKHB2,
CD44, EPAS1, GLG1, TLN1, FBXO34, HIF1A, SRCAP, EIF2S3, CDC42, PALM2AKAP2
